Left side:
- 1-bromo-2-chloroethane: CHEBI:19032; formula C2H4BrCl, charge 0
- H2O [water]: CHEBI:15377; formula H2O, charge 0; SMILES O
Right side:
- 2-chloroethanol: CHEBI:28200; formula C2H5ClO, charge 0; SMILES OCCCl
- bromide: CHEBI:15858; formula Br, charge -1; SMILES [Br-]
- H(+) [hydron]: CHEBI:15378; formula H, charge 1; SMILES [H+]
Status: approved, chemically balanced.

Literature: PMID:16758275

These participants make up RHEA:87495: 1-bromo-2-chloroethane + H2O = 2-chloroethanol + bromide + H(+)
